# conserved hypothetical protein (PA5149); also called mviM

Organism: Pseudomonas aeruginosa PAO1
General function: metabolic process, oxidation-reduction process
Specific function: oxidoreductase activity